Pathway figure: Attenuated responses to HER2‐targeted therapy and candidate intervention points within the RUNX–SOS1–RAS signaling axis
Paper: Transcriptional Reinforcement of the HER2–RAS Network in HER2‐Positive Gastric Cancer: The RUNX–SOS1 Axis in Context. Tatsuya Masuda, et al. Cancer Sci. 2026 May;117(5). PMC13134522, F2
Text mining of the figure suggests these Homo sapiens genes: RUNX3, RUNX2, RUNX1, SOS1

Caption: Attenuated responses to HER2‐targeted therapy and candidate intervention points within the RUNX–SOS1–RAS signaling axis. (A) Under HER2‐targeted therapy, receptor‐level inhibition may not fully suppress downstream oncogenic signaling when RUNX‐dependent transcription sustains SOS1 expression, leading to continued RAS–MAPK pathway activity. (B) Functional redundancy among RUNX proteins and transcriptional plasticity may contribute to maintenance of signaling activity under therapeutic pressure. Candidate intervention points within the RUNX–SOS1–RAS signaling axis are indicated, including modulation of RUNX‐dependent transcription, targeting of SOS1, inhibition of downstream MAPK components, and rational combination strategies with HER2‐directed therapies. These approaches aim to attenuate transcriptional reinforcement and potentially improve the durability of response to HER2‐targeted therapy
